RHEA:69983: 3beta,22alpha-dihydroxysteroid 3-dehydrogenase

Enzyme classification: EC 1.14.19.79, 3beta,22alpha-dihydroxysteroid 3-dehydrogenase
Equation: 6-deoxoteasterone + reduced [NADPH--hemoprotein reductase] + O2 = 3-dehydro-6-deoxoteasterone + oxidized [NADPH--hemoprotein reductase] + 2 H2O + H(+)
Left side:
- 6-deoxoteasterone: CHEBI:20716; formula C28H50O3, charge 0; SMILES CC(C)[C@H](C)[C@@H](O)[C@H](O)[C@@H](C)[C@H]1CC[C@H]2[C@@H]3CC[C@H]4C[C@@H](O)CC[C@]4(C)[C@H]3CC[C@]12C
- reduced [NADPH--hemoprotein reductase]: GENERIC:11964; reactive part FMNH2 (CHEBI:57618)
- O2 [dioxygen]: CHEBI:15379; formula O2, charge 0; SMILES O=O
Right side:
- 3-dehydro-6-deoxoteasterone: CHEBI:20710; formula C28H48O3, charge 0; SMILES CC(C)[C@H](C)[C@@H](O)[C@H](O)[C@@H](C)[C@H]1CC[C@H]2[C@@H]3CC[C@H]4CC(=O)CC[C@]4(C)[C@H]3CC[C@]12C
- oxidized [NADPH--hemoprotein reductase]: GENERIC:11965; reactive part FMN (CHEBI:58210)
- H(+) [hydron]: CHEBI:15378; formula H, charge 1; SMILES [H+]
- 2 x H2O [water]: CHEBI:15377; formula H2O, charge 0; SMILES O
Reaction SMILES (left to right): [H][C@@]12CC[C@]3([H])[C@]([H])(CC[C@@]4(C)[C@@]3([H])CC[C@]4([H])[C@H](C)[C@@H](O)[C@H](O)[C@@H](C)C(C)C)[C@@]1(C)CC[C@H](O)C2.CC1=C(C)C=C2C(=C1)NC1=C(NC(=O)NC1=O)N2C[C@H](O)[C@H](O)[C@H](O)COP(=O)([O-])[O-].O=O>>[H][C@@]12CC[C@]3([H])[C@]([H])(CC[C@@]4(C)[C@@]3([H])CC[C@]4([H])[C@H](C)[C@@H](O)[C@H](O)[C@@H](C)C(C)C)[C@@]1(C)CCC(=O)C2.CC1=C(C)C=C2C(=C1)/N=C1/C(=O)[N-]C(=O)N=C1N2C[C@H](O)[C@H](O)[C@H](O)COP(=O)([O-])[O-].[H]O[H].[H]O[H].[H+]
Status: approved, chemically balanced.
Cross-references: MetaCyc RXN-775; KEGG R12965

Enzymes curated in Swiss-Prot (4 proteins, 4 organisms):
- Arabidopsis thaliana (Mouse-ear cress): CYP90A1, 3beta,22alpha-dihydroxysteroid 3-dehydrogenase (Q42569; physiological direction left-to-right; experimental; PMID:22822057)
- Brachypodium distachyon (Purple false brome) (Trachynia distachya): CYP90A1, 3beta,22alpha-dihydroxysteroid 3-dehydrogenase (I1IUJ6; physiological direction left-to-right; experimental; PMID:32146811)
- Oryza sativa subsp. japonica (Rice): CYP90D2, Cytochrome P450 90D2 (Q94IW5; physiological direction left-to-right; experimental; PMID:14615594)
- Oryza sativa subsp. indica (Rice): CYP90D2, Cytochrome P450 90D2 (A2WLP4; physiological direction left-to-right; by similarity)

Literature: PMID:22822057
